Type: protein
Organism: Homo sapiens

Curated causal relations that act on it:
- ARVCF (Splicing regulator ARVCF) stabilizes [this protein] by binding.
  Evidence (PMID 14610055; Homo sapiens, HCT-116 cell): To clarify the role of p120 in mammalian cells, we have knocked down p120 with siRNA in cells expressing epithelial (E-), placental (P-), neuronal (N-), and vascular endothelial (VE-) cadherins. We report that each of these cadherins, as well as α- and β-catenins, were rapidly degraded in the absence of p120, resulting in loss of cell–cell adhesion. The effect was clearly dose dependent, indicating that p120 expression levels may directly determine cadherin levels. Degradation of p120-uncoupled cadherin occurred after its arrival at the surface, indicating that p120 regulates cadherin turnover at the level of internalization or recycling. p120 homologues ARVCF and δ-catenin could substitute for p120, so at least one family member is likely required to maintain adhesion. Thus, cadherin complexes are rapidly turned over and degraded in mammalian cells in the absence of direct interaction with p120 or a p120 family member.
- CTNND1 (Catenin delta-1) stabilizes [this protein] by binding.
  Evidence (PMID 14610055; Homo sapiens, HUAEC cell): To clarify the role of p120 in mammalian cells, we have knocked down p120 with siRNA in cells expressing epithelial (E-), placental (P-), neuronal (N-), and vascular endothelial (VE-) cadherins. We report that each of these cadherins, as well as α- and β-catenins, were rapidly degraded in the absence of p120, resulting in loss of cell–cell adhesion. The effect was clearly dose dependent, indicating that p120 expression levels may directly determine cadherin levels. Degradation of p120-uncoupled cadherin occurred after its arrival at the surface, indicating that p120 regulates cadherin turnover at the level of internalization or recycling. p120 homologues ARVCF and δ-catenin could substitute for p120, so at least one family member is likely required to maintain adhesion. Thus, cadherin complexes are rapidly turned over and degraded in mammalian cells in the absence of direct interaction with p120 or a p120 family member.
- CTNND2 (Catenin delta-2) stabilizes [this protein] by binding.
  Evidence (PMID 14610055; Homo sapiens, HCT-116 cell): To clarify the role of p120 in mammalian cells, we have knocked down p120 with siRNA in cells expressing epithelial (E-), placental (P-), neuronal (N-), and vascular endothelial (VE-) cadherins. We report that each of these cadherins, as well as α- and β-catenins, were rapidly degraded in the absence of p120, resulting in loss of cell–cell adhesion. The effect was clearly dose dependent, indicating that p120 expression levels may directly determine cadherin levels. Degradation of p120-uncoupled cadherin occurred after its arrival at the surface, indicating that p120 regulates cadherin turnover at the level of internalization or recycling. p120 homologues ARVCF and δ-catenin could substitute for p120, so at least one family member is likely required to maintain adhesion. Thus, cadherin complexes are rapidly turned over and degraded in mammalian cells in the absence of direct interaction with p120 or a p120 family member.
- calcium(2+) (small molecule) up-regulates the activity of [this protein] by chemical activation.
  Evidence (PMID 22535893; Homo sapiens): Cadherins are Ca(2+)-dependent cell-cell adhesion molecules that play critical roles in animal morphogenesis.
- LEF1 (Lymphoid enhancer-binding factor 1) increases the expression of [this protein] by transcriptional regulation.
  Evidence (PMID 28670499; Homo sapiens): LEF1 is essential in stem cell maintenance and organ development, especially in its role in epithelial-mesenchymal transition (EMT) by activating the transcription of hallmark EMT effectors including N-Cadherin, Vimentin, and Snail.
- NEXMIF (Neurite extension and migration factor) increases the expression of [this protein] by transcriptional regulation (indirect).
  Evidence (PMID 27822498; Rattus norvegicus, neuron): Xpn regulates N-cadherin and β1-integrin expression at the transcriptional level in PC12 cells
- TCF7 (Transcription factor 7) increases the expression of [this protein] by transcriptional regulation.
  Evidence (PMID 40025258; Homo sapiens): Specifically, TCF7 knockdown resulted in decreased levels of N-cadherin, Vimentin, Snail, and Fibronectin 1 (FN1), whereas TCF7 overexpression led to an increase in these proteins (Fig. 3C).
- TWIST1 (Twist-related protein 1) increases the expression of [this protein] by transcriptional regulation.
  Evidence (PMID 16585154; Homo sapiens, PC-3 cell): Depletion of Twist1 mRNA by small interfering RNA resulted in decreased expression of both Twist1 and N-cadherin and the inhibition of cell migration. The effect of Twist1 on induction of N-cadherin mRNA required an E-box cis-element located within the first intron (+2,627) of the N-cadherin gene.
- CDH4 (Cadherin-4) represses the expression of [this protein] (indirect).
  Evidence (PMID 18701479; Mus musculus, C2C12 cell): Taken together, these data show that (a) R-cadherin decreases the expression of M-cadherin and (b) N-cadherin and M-cadherin only slightly accumulate at the cell contacts in R-cadherin–expressing myoblasts.
- SRC (Proto-oncogene tyrosine-protein kinase Src) down-regulates [this protein] by phosphorylation at Tyr860 (DSLLVFDyEGSGSTA), Tyr884 (SSGGEQDyDYLNDWG), Tyr852 (NDPTAPPyDSLLVFD), Tyr886 (GGEQDYDyLNDWGPR).
  Evidence (PMID 16371504; Homo sapiens, melanoma cell): Src-mediated phosphorylation of the n-cadherin cytoplasmic domain results in a significant reduction in beta-catenin bindingbeta-catenin dissociates from n-cadherin and redistributes to the nucleus of transmigrating melanoma cells to activate gene transcription.Because there were only four tyrosine residues (y852, y860, y884, and y886) in this peptide, all of them were phosphorylated.
- hsa-miR-148a-3p (microRNA) represses the expression of [this protein] by post transcriptional regulation (indirect).
  Evidence (PMID 33026174; Homo sapiens, CAPAN-2 cell): MiR-148a-3p overexpression increased the expression of E-cadherin, accompanying decreased N-cadherin and vimentin expression.
- hsa-miR-338-3p (microRNA) represses the expression of [this protein] by post transcriptional regulation.
  Evidence (PMID 29069716; Homo sapiens, MHCC97-H cell): MiR-338-3p represents a new class of miRNA that suppresses EMT and metastasis via regulation of the SHH/Gli1 pathway and direct targeting of N-cadherin.
- hsa-mir-494-3p (microRNA) represses the expression of [this protein] by post transcriptional regulation.
  Evidence (PMID 25955111; Homo sapiens, breast cancer cell): In the present study, significant upregulation of E-cadherin and downregulation of N-cadherin, vimentin and α-SMA were observed in the miR-494 mimic-transfected cells compared to the control cells, indicating suppression of EMT following miR-494 transfection in breast cancer cells.

Regulated entity: CDH2
Identifier: P19022
Protein name: Cadherin-2